Pathway figure: Summary diagram of the possible mechanisms related to testicular mmu-miR-320-3p function conferring lactate deficiency by directly regulating CLUT3 signaling pathway in SCs
Paper: Interference with lactate metabolism by mmu-miR-320-3p via negatively regulating GLUT3 signaling in mouse Sertoli cells. Li-li Zhang, et al. Cell Death Dis. 2018 Oct;9(10):964. PMC6148074, Fig. 6
Possible Homo sapiens genes, matched automatically to the figure's text: SLC2A3, C6
